Pathway: isopentenyl diphosphate biosynthesis via DXP pathway
Organism: Prochlorococcus marinus (strain MIT 9313)

Class: Isoprenoid biosynthesis

Sub-pathway: isopentenyl diphosphate from 1-deoxy-D-xylulose 5-phosphate
Step 1 of 6: 1-deoxy-D-xylulose 5-phosphate reductoisomerase, gene dxr (PMT_1161), UniProt Q7V6J8, EC 1.1.1.267
  1-deoxy-D-xylulose 5-phosphate + NADPH + H(+) => 2-C-methyl-D-erythritol 4-phosphate + NADP(+) [RHEA:13717]
  Cofactors: Mg(2+), Mn(2+)
  Function: Catalyzes the NADPH-dependent rearrangement and reduction of 1-deoxy-D-xylulose-5-phosphate (DXP) to 2-C-methyl-D-erythritol 4-phosphate (MEP).
  Evidence for the pathway: by sequence model
Step 2 of 6: 2-C-methyl-D-erythritol 4-phosphate cytidylyltransferase, gene ispD (PMT_1330), UniProt Q7V647, EC 2.7.7.60
  2-C-methyl-D-erythritol 4-phosphate + CTP + H(+) = 4-CDP-2-C-methyl-D-erythritol + diphosphate [RHEA:13429]
  Function: Catalyzes the formation of 4-diphosphocytidyl-2-C-methyl-D-erythritol from CTP and 2-C-methyl-D-erythritol 4-phosphate (MEP).
  Evidence for the pathway: by sequence model
Step 3 of 6: 4-diphosphocytidyl-2-C-methyl-D-erythritol kinase, gene ispE (PMT_0620), UniProt Q7V7W1, EC 2.7.1.148
  4-CDP-2-C-methyl-D-erythritol + ATP = 4-CDP-2-C-methyl-D-erythritol 2-phosphate + ADP + H(+) [RHEA:18437]
  Function: Catalyzes the phosphorylation of the position 2 hydroxy group of 4-diphosphocytidyl-2C-methyl-D-erythritol.
  Evidence for the pathway: by sequence model
Step 5 of 6: 4-hydroxy-3-methylbut-2-en-1-yl diphosphate synthase (ferredoxin), gene ispG (PMT_0777), UniProt Q7V7G9, EC 1.17.7.1
  (2E)-4-hydroxy-3-methylbut-2-enyl diphosphate + 2 oxidized [2Fe-2S]-[ferredoxin] + H2O = 2-C-methyl-D-erythritol 2,4-cyclic diphosphate + 2 reduced [2Fe-2S]-[ferredoxin] + H(+) [RHEA:26119]
  Cofactors: [4Fe-4S] cluster
  Function: Converts 2C-methyl-D-erythritol 2,4-cyclodiphosphate (ME-2,4cPP) into 1-hydroxy-2-methyl-2-(E)-butenyl 4-diphosphate.
  Evidence for the pathway: by sequence model
Step 6 of 6: 4-hydroxy-3-methylbut-2-enyl diphosphate reductase, gene ispH (PMT_1854), UniProt Q7V4T7, EC 1.17.7.4
  isopentenyl diphosphate + 2 oxidized [2Fe-2S]-[ferredoxin] + H2O = (2E)-4-hydroxy-3-methylbut-2-enyl diphosphate + 2 reduced [2Fe-2S]-[ferredoxin] + 2 H(+) [RHEA:24488]
  dimethylallyl diphosphate + 2 oxidized [2Fe-2S]-[ferredoxin] + H2O = (2E)-4-hydroxy-3-methylbut-2-enyl diphosphate + 2 reduced [2Fe-2S]-[ferredoxin] + 2 H(+) [RHEA:24825]
  Cofactors: [4Fe-4S] cluster
  Function: Catalyzes the conversion of 1-hydroxy-2-methyl-2-(E)-butenyl 4-diphosphate (HMBPP) into a mixture of isopentenyl diphosphate (IPP) and dimethylallyl diphosphate (DMAPP). Acts in the terminal step of the DOXP/MEP pathway for isoprenoid precursor biosynthesis.
  Evidence for the pathway: by sequence model
